A KEGG ortholog group

## Reactions catalysed
1-Aminocyclopropane-1-carboxylate + H2O <=> 2-Oxobutanoate + Ammonia (R00997)

## Pathways
Cysteine and methionine metabolism (map00270)
Metabolic pathways (map01100)

## Functional classification
Enzymes > 3. Hydrolases > 3.5  Acting on carbon-nitrogen bonds, other than peptide bonds > 3.5.99  In other compounds > 3.5.99.7  this ortholog

The ortholog described above: 1-aminocyclopropane-1-carboxylate deaminase
KEGG ortholog K01505
EC: 3.5.99.7

## Genes in model organisms
Schizosaccharomyces pombe (fission yeast): SPOM_SPAC922.03
Pseudomonas aeruginosa PAO1: PA3089a

## Cross-references
COG: COG2515
GO: 0008660

## References
Hontzeas N et al. Expression and characterization of 1-aminocyclopropane-1-carboxylate deaminase from the rhizobacterium Pseudomonas putida UW4: a key enzyme in bacterial plant growth promotion. Biochim Biophys Acta 1703:11-9 (2004) doi:10.1016/j.bbapap.2004.09.015
